Transport systems of one family in the Transporter Classification Database (Viral Fusion Pores).

The Vesicular Stomatitis Virus (VSV) Glycoprotein G (423 aas) VirusGlycoprotein G of Vesicular Stomatitis Virus (P0C2X0)
  Substrates: molecule
  Protein: G (P0C2X0) - Glycoprotein G - Vesicular stomatitis Indiana virus (strain Mudd-Summers) (VSIV) - Virion membrane / Single-pass type I membrane protein
  Structures: 2CMZ, 2J6J, 5I2M, 5I2S, 5OY9
  PMIDs: 16840692

Glycoprotein G of 508 aas.
  Example: G of Monopterus albus rhabdovirus
  Substrates: molecule
  Protein: U5TZY3 - Glycoprotein - Monopterus albus rhabdovirus - 1 TMS

Virion transmembrane glycoprotein of 662 aas
  Example: VTG of Obodhiang virus
  Substrates: molecule
  Protein: H8XWS8 - Virion transmembrane glycoprotein - Obodhiang virus - 1 TMS

Glycoprotein G of 524 aas.
  Example: G of Rabies virus
  Substrates: molecule
  Protein: U5YDR4 - Glycoprotein - Rabies virus - 2 TMS

The entry described above is The Viral Pore-forming Membrane Fusion Protein-5 (VMFP5) Family (TC 1.G.5).